A KEGG ortholog group

Reactions catalysed:
  Thiosulfate + 5 H2O + 8 Ferricytochrome c <=> 2 Sulfate + 8 Ferrocytochrome c + 10 H+ (R10151)

Pathways:
  Sulfur metabolism (map00920)
  Metabolic pathways (map01100)
  Microbial metabolism in diverse environments (map01120)
  Sulfur cycle (map01320)

Modules:
  Sulfur oxidation, SOX system, thiosulfate => sulfate (M00595)

Name of this ortholog: sulfur-oxidizing protein SoxY
KEGG ortholog K17226
Symbol: soxY

References:
  Falkenby LG et al. Quantitative proteomics of Chlorobaculum tepidum: insights into the sulfur metabolism of a phototrophic green sulfur bacterium. FEMS Microbiol Lett 323:142-50 (2011) doi:10.1111/j.1574-6968.2011.02370.x
